Data on one enzyme class from the literature (BRENDA) (part 10 of 26)
Reaction: [a protein]-tyrosine phosphate + H2O = [a protein]-tyrosine + phosphate
IC50 in Homo sapiens: 0.0025 mM for ursolic acid [Seo 2009b]; 0.017 mM for 3-hydroxy-4-(methoxycarbonyl)-5-methylphenyl 4-(beta-D-galactopyranosyloxy)-2-hydroxy-6-pentadecylbenzoate [Seo 2009b]; 0.00061 mM for (4aS,6aS,6bR,15aR)-2,2,6a,6b,9,9,15a-heptamethyl-1,2,3,4,5,6,6a,6b,7,8,8a,9,10,15,15a,15b,16,17b-octadecahydro-4aH-chryseno[2,1-b]carbazole-4a-carboxylic acid (PTPB1) [Qiu 2009]; 0.00064 mM for (4aS,6aS,6bR,13aR)-2,2,6a,6b,9,9,13a-heptamethyl-10-(pyridin-3-ylcarbonyl)-1,2,3,4,5,6,6a,6b,7,8,8a,9,10,13,13a,13b,14,15b-octadecahydro-4aH-chryseno[1,2-f]indazole-4a-carboxylic acid (PTPB1) [Qiu 2009]; 0.00081 mM for (4aS,6aS,6bR,13aR)-2,2,6a,6b,9,9,13a-heptamethyl-10-(pyridin-4-ylcarbonyl)-1,2,3,4,5,6,6a,6b,7,8,8a,9,10,13,13a,13b,14,15b-octadecahydro-4aH-chryseno[1,2-f]indazole-4a-carboxylic acid (PTPB1) [Qiu 2009]; 0.00139 mM for (4aS,6aS,6bR,13aR)-2,2,6a,6b,9,9,13a-heptamethyl-10-phenyl-1,2,3,4,5,6,6a,6b,7,8,8a,9,10,13,13a,13b,14,15b-octadecahydro-4aH-chryseno[1,2-f]indazole-4a-carboxylic acid (PTPB1) [Qiu 2009]; 0.00143 mM for (4aS,6aS,6bR,16aR)-2,2,6a,6b,9,9,16a-heptamethyl-1,3,4,5,6,6a,6b,7,8,8a,9,16,16a,16b,17,18b-hexadecahydrochryseno[1,2-b]phenazine-4a(2H)-carboxylic acid (PTPB1) [Qiu 2009]; 0.00148 mM for (4aS,6aS,6bR,13aR)-10-acetyl-2,2,6a,6b,9,9,13a-heptamethyl-1,2,3,4,5,6,6a,6b,7,8,8a,9,10,13,13a,13b,14,15b-octadecahydro-4aH-chryseno[1,2-f]indazole-4a-carboxylic acid (PTPB1) [Qiu 2009]; 0.0016 mM for (4aS,6aS,6bR,15aR)-2,2,6a,6b,9,9,15a-heptamethyl-1,2,3,4,5,6,6a,6b,7,8,8a,9,10,15,15a,15b,16,17b-octadecahydro-4aH-chryseno[2,1-b]carbazole-4a-carboxylic acid (TCPTP) [Qiu 2009]; 0.00165 mM for (4aS,6aS,6bR,13aR)-2,2,6a,6b,9,9,13a-heptamethyl-1,2,3,4,5,6,6a,6b,7,8,8a,9,10,13,13a,13b,14,15b-octadecahydro-4aH-chryseno[1,2-f]indazole-4a-carboxylic acid (PTPB1) [Qiu 2009]; 0.00175 mM for (4aS,6aS,6bR,13aR)-10-hexanoyl-2,2,6a,6b,9,9,13a-heptamethyl-1,2,3,4,5,6,6a,6b,7,8,8a,9,10,13,13a,13b,14,15b-octadecahydro-4aH-chryseno[1,2-f]indazole-4a-carboxylic acid (PTPB1) [Qiu 2009]; 0.00178 mM for (4aS,6aS,6bR,14aR)-11-amino-2,2,6a,6b,9,9,14a-heptamethyl-1,3,4,5,6,6a,6b,7,8,8a,9,14,14a,14b,15,16b-hexadecahydrochryseno[1,2-g]quinazoline-4a(2H)-carboxylic acid (PTPB1) [Qiu 2009]; 0.00179 mM for (4aS,6aS,6bR,14aR)-2,2,6a,6b,9,9,14a-heptamethyl-1,3,4,5,6,6a,6b,7,8,8a,9,14,14a,14b,15,16b-hexadecahydrochryseno[1,2-g]quinoxaline-4a(2H)-carboxylic acid (PTPB1) [Qiu 2009]; 0.00192 mM for (4aS,6aS,6bR,13aR)-11-amino-2,2,6a,6b,9,9,13a-heptamethyl-1,3,4,5,6,6a,6b,7,8,8a,9,13,13a,13b,14,15b-hexadecahydropiceno[3,2-d][1,3]thiazole-4a(2H)-carboxylic acid (PTPB1) [Qiu 2009]
IC50 in Homo sapiens: 0.0026 mM for (4aS,6aS,6bR,13aR)-2,2,6a,6b,9,9,13a-heptamethyl-1,3,4,5,6,6a,6b,7,8,8a,9,13,13a,13b,14,15b-hexadecahydropiceno[2,3-d][1,2]oxazole-4a(2H)-carboxylic acid (PTPB1) [Qiu 2009]; 0.00261 mM for (4aS,6aS,6bR,14aR)-2,2,6a,6b,9,9,11,14a-octamethyl-1,3,4,5,6,6a,6b,7,8,8a,9,14,14a,14b,15,16b-hexadecahydrochryseno[1,2-g]quinazoline-4a(2H)-carboxylic acid (PTPB1) [Qiu 2009]; 0.00273 mM for (4aS,6aS,6bR,14aR)-2,2,6a,6b,9,9,14a-heptamethyl-1,3,4,5,6,6a,6b,7,8,8a,9,14,14a,14b,15,16b-hexadecahydrochryseno[1,2-g]quinazoline-4a(2H)-carboxylic acid (PTPB1) [Qiu 2009]; 0.00362 mM for (4aS,6aS,6bR,13aR)-2,2,6a,6b,9,9,13a-heptamethyl-10-(pyridin-4-ylcarbonyl)-1,2,3,4,5,6,6a,6b,7,8,8a,9,10,13,13a,13b,14,15b-octadecahydro-4aH-chryseno[1,2-f]indazole-4a-carboxylic acid (TCPTP) [Qiu 2009]; 0.0038 mM for (4aS,6aS,6bR,13aR)-2,2,6a,6b,9,9,13a-heptamethyl-10-phenyl-1,2,3,4,5,6,6a,6b,7,8,8a,9,10,13,13a,13b,14,15b-octadecahydro-4aH-chryseno[1,2-f]indazole-4a-carboxylic acid (TCPTP) [Qiu 2009]; 0.00439 mM for (4aS,6aS,6bR,13aR)-2,2,6a,6b,9,9,13a-heptamethyl-10-(pyridin-3-ylcarbonyl)-1,2,3,4,5,6,6a,6b,7,8,8a,9,10,13,13a,13b,14,15b-octadecahydro-4aH-chryseno[1,2-f]indazole-4a-carboxylic acid (TCPTP) [Qiu 2009]; 0.00493 mM for (2beta,3beta)-2,3-dihydroxyolean-12-en-28-oic acid (PTPB1) [Qiu 2009]; 0.00493 mM for (4aS,6aS,6bR,13aR)-10-acetyl-2,2,6a,6b,9,9,13a-heptamethyl-1,2,3,4,5,6,6a,6b,7,8,8a,9,10,13,13a,13b,14,15b-octadecahydro-4aH-chryseno[1,2-f]indazole-4a-carboxylic acid (TCPTP) [Qiu 2009]; 0.00544 mM for (4aS,6aS,6bR,14aR)-2,2,6a,6b,9,9,14a-heptamethyl-11-(methylamino)-1,3,4,5,6,6a,6b,7,8,8a,9,14,14a,14b,15,16b-hexadecahydrochryseno[1,2-g]quinazoline-4a(2H)-carboxylic acid (PTPB1) [Qiu 2009]; 0.00551 mM for (4aS,6aS,6bR,14aR)-11-amino-2,2,6a,6b,9,9,14a-heptamethyl-1,3,4,5,6,6a,6b,7,8,8a,9,14,14a,14b,15,16b-hexadecahydrochryseno[1,2-g]quinazoline-4a(2H)-carboxylic acid (TCPTP) [Qiu 2009]; 0.00566 mM for (4aS,6aS,6bR,13aR)-10-hexanoyl-2,2,6a,6b,9,9,13a-heptamethyl-1,2,3,4,5,6,6a,6b,7,8,8a,9,10,13,13a,13b,14,15b-octadecahydro-4aH-chryseno[1,2-f]indazole-4a-carboxylic acid (TCPTP) [Qiu 2009]; 0.00588 mM for (4aS,6aS,6bR,16aR)-2,2,6a,6b,9,9,16a-heptamethyl-1,3,4,5,6,6a,6b,7,8,8a,9,16,16a,16b,17,18b-hexadecahydrochryseno[1,2-b]phenazine-4a(2H)-carboxylic acid (TCPTP) [Qiu 2009]; 0.00593 mM for 2beta,3beta-2,3-dihydroxyolean-12-en-28-oic acid (PTPB1) [Qiu 2009]; 0.00599 mM for (4aS,6aS,6bR,13aR)-2,2,6a,6b,9,9,13a-heptamethyl-1,2,3,4,5,6,6a,6b,7,8,8a,9,10,13,13a,13b,14,15b-octadecahydro-4aH-chryseno[1,2-f]indazole-4a-carboxylic acid (TCPTP) [Qiu 2009]
IC50 in Homo sapiens: 0.00644 mM for (4aS,6aS,6bR,13aR)-11-amino-2,2,6a,6b,9,9,13a-heptamethyl-1,3,4,5,6,6a,6b,7,8,8a,9,13,13a,13b,14,15b-hexadecahydropiceno[3,2-d][1,3]thiazole-4a(2H)-carboxylic acid (TCPTP) [Qiu 2009]; 0.0065 mM for (4aS,6aS,6bR,14aR)-2,2,6a,6b,9,9,11,14a-octamethyl-1,3,4,5,6,6a,6b,7,8,8a,9,14,14a,14b,15,16b-hexadecahydrochryseno[1,2-g]quinazoline-4a(2H)-carboxylic acid (TCPTP) [Qiu 2009]; 0.00819 mM for (4aS,6aS,6bR,14aR)-2,2,6a,6b,9,9,14a-heptamethyl-1,3,4,5,6,6a,6b,7,8,8a,9,14,14a,14b,15,16b-hexadecahydrochryseno[1,2-g]quinazoline-4a(2H)-carboxylic acid (TCPTP) [Qiu 2009]; 0.00831 mM for (4aS,6aS,6bR,14aR)-2,2,6a,6b,9,9,14a-heptamethyl-1,3,4,5,6,6a,6b,7,8,8a,9,14,14a,14b,15,16b-hexadecahydrochryseno[1,2-g]quinoxaline-4a(2H)-carboxylic acid (TCPTP) [Qiu 2009]; 0.00844 mM for (4aS,6aS,6bR,13aR)-2,2,6a,6b,9,9,13a-heptamethyl-1,3,4,5,6,6a,6b,7,8,8a,9,13,13a,13b,14,15b-hexadecahydropiceno[2,3-d][1,2]oxazole-4a(2H)-carboxylic acid (TCPTP) [Qiu 2009]; 0.01433 mM for (2alpha,3alpha)-2,3-dihydroxyolean-12-en-28-oic acid (PTPB1) [Qiu 2009]; 0.01947 mM for maslinic acid (TCPTP) [Qiu 2009]; 0.0007 mM for 2-(4-hydroxyphenyl)-3-[(4-carboxy-3-hydroxy-1,1'-biphenyl-4-yl)methyl]-4H-1-benzopyran-4-one (pH 7.0, 37°C, LMW-PTP isozyme 1) [Forghieri 2009]; 0.00074 mM for 2',4'-dihydroxy-1,1'-biphenyl (pH 7.0, 37°C, PTP-B1) [Forghieri 2009]; 0.0009 mM for 2-(4-hydroxyphenyl)-3-[(4-carboxy-3-hydroxy-1,1'-biphenyl-4-yl)methyl]-4H-1-benzopyran-4-one (pH 7.0, 37°C, PTP-B1) [Forghieri 2009]; 0.001 mM for 7-hydroxy-2-(4'-hydroxyphenyl)-3-[(4''-carboxy-3''-hydroxy-1,1'-biphenyl-4-yl)methyl]-4H-1-benzopyran-4-one (pH 7.0, 37°C, PTP-B1) [Forghieri 2009]; 0.00108 mM for 4'-[2-(4-hydroxybutyl)-1-benzofuran-3-yl]biphenyl-4-ol (pH 7.0, 37°C, PTP-B2) [Forghieri 2009]; 0.0011 mM for 6,7-dihydroxy-2-(4-hydroxyphenyl)-3-[(1,1-biphenyl-4-yl)methyl]-4H-1-benzopyran-4-one (pH 7.0, 37°C, LMW-PTP isozyme 1) [Forghieri 2009]; 0.00119 mM for 4'-[(2-butyl-1-benzofuran-3-yl)methyl]biphenyl-4-ol (pH 7.0, 37°C, PTP-B3) [Forghieri 2009]; 0.0013 mM for 7-hydroxy-2-(4'-hydroxyphenyl)-3-[(4''-carboxy-3''-hydroxy-1,1'-biphenyl-4-yl)methyl]-4H-1-benzopyran-4-one (pH 7.0, 37°C, LMW-PTP isozyme 1) [Forghieri 2009]; 0.002 mM for 6,7-dihydroxy-2-(4-hydroxyphenyl)-3-[(1,1-biphenyl-4-yl)methyl]-4H-1-benzopyran-4-one (pH 7.0, 37°C, PTP-B1) [Forghieri 2009]; 0.00219 mM for [[4'-(2-butyl-1-benzofuran-3-yl)biphenyl-4-yl]oxy]acetic acid (pH 7.0, 37°C, PTP-B4) [Forghieri 2009]; 0.0022 mM for 7-hydroxy-2-(4'-hydroxyphenyl)-3-[(4''-carboxy-3''-hydroxy-1,1'-biphenyl-4-yl)methyl]-4H-1-benzopyran-4-one (pH 7.0, 37°C, LMW-PTP isozyme 2) [Forghieri 2009]
IC50 in Homo sapiens: 0.003 mM for 6,7-dihydroxy-2-(4-hydroxyphenyl)-3-[(1,1-biphenyl-4-yl)methyl]-4H-1-benzopyran-4-one (pH 7.0, 37°C, LMW-PTP isozyme 2) [Forghieri 2009]; 0.005 mM for 2-(4-hydroxyphenyl)-3-[(3,4-dihydroxy-1,1'-biphenyl-4-yl)methyl]-4H-1-benzopyran-4-one (pH 7.0, 37°C, PTP-B1) [Forghieri 2009]; 0.0053 mM for 7-hydroxy-2-(4-hydroxyphenylmethyl)-3-[(1,1'-biphenyl-4-yl)methyl]-4H-1-benzopyran-4-one (pH 7.0, 37°C, LMW-PTP isozyme 1) [Forghieri 2009]; 0.0057 mM for 2-(4-hydroxyphenyl)-3-[(4-carboxy-3-hydroxy-1,1'-biphenyl-4-yl)methyl]-4H-1-benzopyran-4-one (pH 7.0, 37°C, LMW-PTP isozyme 2) [Forghieri 2009]; 0.0062 mM for 7-hydroxy-2-(4'-hydroxyphenyl)-3-[(3''-carboxy-1,1'-biphenyl-4-yl)methyl]-4H-1-benzopyran-4-one (pH 7.0, 37°C, PTP-B1) [Forghieri 2009]; 0.0065 mM for 7-hydroxy-2-(4-hydroxyphenylethyl)-3-[(1,1-biphenyl-4-yl)methyl]-4H-1-benzopyran-4-one (pH 7.0, 37°C, LMW-PTP isozyme 1) [Forghieri 2009]; 0.0074 mM for 7-hydroxy-2-(4'-hydroxyphenyl)-3-[(3'',4''-dihydroxy-1,1'-biphenyl-4-yl)methyl]-4H-1-benzopyran-4-one (pH 7.0, 37°C, LMW-PTP isozyme 1) [Forghieri 2009]; 0.0077 mM for 7-hydroxy-2-(4'-hydroxyphenyl)-3-[(3'',4''-dihydroxy-1,1'-biphenyl-4-yl)methyl]-4H-1-benzopyran-4-one (pH 7.0, 37°C, PTP-B1) [Forghieri 2009]; 0.0082 mM for 7-hydroxy-2-(4'-hydroxyphenyl)-3-[(4''-hydroxy-1,1'-biphenyl-4-yl)methyl]-4H-1-benzopyran-4-one (pH 7.0, 37°C, LMW-PTP isozyme 1) [Forghieri 2009]; 0.0086 mM for 6-hydroxy-2-(4-hydroxybenzyl)-3-[(1,1-biphenyl-4-yl)methyl]-4H-1-benzopyran-4-one (pH 7.0, 37°C, LMW-PTP isozyme 1) [Forghieri 2009]; 0.0114 mM for 7-hydroxy-2-(4'-hydroxyphenyl)-3-[(3''-carboxy-1,1'-biphenyl-4-yl)methyl]-4H-1-benzopyran-4-one (pH 7.0, 37°C, LMW-PTP isozyme 1) [Forghieri 2009]; 0.0124 mM for 7-hydroxy-2-(4'-hydroxyphenyl)-3-[(3'',4''-dihydroxy-1,1'-biphenyl-4-yl)methyl]-4H-1-benzopyran-4-one (pH 7.0, 37°C, LMW-PTP isozyme 2) [Forghieri 2009]; 0.0126 mM for 2-(4-hydroxyphenyl)-3-[(3,4-dihydroxy-1,1'-biphenyl-4-yl)methyl]-4H-1-benzopyran-4-one (pH 7.0, 37°C, LMW-PTP isozyme 2) [Forghieri 2009]; 0.0143 mM for 2-(4-hydroxyphenyl)-3-[(3,4-dihydroxy-1,1'-biphenyl-4-yl)methyl]-4H-1-benzopyran-4-one (pH 7.0, 37°C, LMW-PTP isozyme 1) [Forghieri 2009]; 0.017 mM for 7-hydroxy-2-(4'-hydroxyphenyl)-3-[(4''-hydroxy-1,1'-biphenyl-4-yl)methyl]-4H-1-benzopyran-4-one (pH 7.0, 37°C, PTP-B1) [Forghieri 2009]; 0.0172 mM for 6-hydroxy-2-(4-hydroxybenzyl)-3-[(1,1-biphenyl-4-yl)methyl]-4H-1-benzopyran-4-one (pH 7.0, 37°C, LMW-PTP isozyme 2) [Forghieri 2009]; 0.0173 mM for 7-hydroxy-2-(4-hydroxyphenylethyl)-3-[(1,1-biphenyl-4-yl)methyl]-4H-1-benzopyran-4-one (pH 7.0, 37°C, LMW-PTP isozyme 2) [Forghieri 2009]
IC50 in Homo sapiens: 0.0175 mM for 7-hydroxy-2-(4-hydroxyphenylmethyl)-3-[(1,1'-biphenyl-4-yl)methyl]-4H-1-benzopyran-4-one (pH 7.0, 37°C, LMW-PTP isozyme 2) [Forghieri 2009]; 0.0184 mM for 7-hydroxy-2-(4'-hydroxyphenyl)-3-[(4''-hydroxy-1,1'-biphenyl-4-yl)methyl]-4H-1-benzopyran-4-one (pH 7.0, 37°C, LMW-PTP isozyme 2) [Forghieri 2009]; 0.0268 mM for 7-hydroxy-2-(4'-hydroxyphenyl)-3-[(3''-carboxy-1,1'-biphenyl-4-yl)methyl]-4H-1-benzopyran-4-one (pH 7.0, 37°C, LMW-PTP isozyme 2) [Forghieri 2009]; 0.0045 mM for RK-682 (pH 6.0, 37°C) [Na 2009]; 0.0056 mM for lupeol (pH 6.0, 37°C) [Na 2009]; 0.0137 mM for lupenone (pH 6.0, 37°C) [Na 2009]; 0.00162 mM for (4R)-4-[(1R,3aS,3bS,10aR,10bS,12aR)-6,6,10a,12a-tetramethyl-7-phenyl-1,2,3,3a,3b,4,6,6a,7,9a,10,10a,10b,11,12,12a-hexadecahydrocyclopenta[5,6]naphtho[1,2-f]indazol-1-yl]pentanoic acid (pH and temperature not specified in the publication) [He 2012]; 0.00361 mM for (4R)-4-[(1R,3aS,3bS,11aR,11bS,13aR)-8-amino-6,6,11a,13a-tetramethyl-2,3,3a,3b,4,6,11,11a,11b,12,13,13a-dodecahydro-1H-cyclopenta[5,6]naphtho[1,2-g]quinazolin-1-yl]pentanoic acid (pH and temperature not specified in the publication) [He 2012]; 0.00389 mM for 2,2'-[benzene-1,4-diylbis(methanediyloxybenzene-4,1-diyl)]bis(oxoacetic acid) (pH and temperature not specified in the publication) [He 2012]; 0.00411 mM for (4R)-4-[(1R,3aS,3bS,10aR,10bS,12aR)-6,6,10a,12a-tetramethyl-1,2,3,3a,3b,4,6,6a,7,9a,10,10a,10b,11,12,12a-hexadecahydrocyclopenta[5,6]naphtho[1,2-f]indazol-1-yl]pentanoic acid (pH and temperature not specified in the publication) [He 2012]; 0.00557 mM for (4R)-4-[(1R,3aS,3bS,10aR,10bS,12aR)-8-amino-6,6,10a,12a-tetramethyl-2,3,3a,3b,4,6,10,10a,10b,11,12,12a-dodecahydro-1H-cyclopenta[7,8]phenanthro[2,3-d][1,3]thiazol-1-yl]pentanoic acid (pH and temperature not specified in the publication) [He 2012]; 0.00862 mM for (4R)-4-[(1R,3aS,3bS,11aR,11bS,13aR)-6,6,11a,13a-tetramethyl-2,3,3a,3b,4,6,11,11a,11b,12,13,13a-dodecahydro-1H-cyclopenta[5,6]naphtho[1,2-g]quinoxalin-1-yl]pentanoic acid (pH and temperature not specified in the publication) [He 2012]; 0.00904 mM for methyl (4R)-4-[(1R,3aS,3bS,10aR,10bS,12aR)-8-amino-6,6,10a,12a-tetramethyl-2,3,3a,3b,4,6,10,10a,10b,11,12,12a-dodecahydro-1H-cyclopenta[7,8]phenanthro[2,3-d][1,3]thiazol-1-yl]pentanoate (pH and temperature not specified in the publication) [He 2012]; 0.00911 mM for (4R)-4-[(1R,3aS,3bS,11aR,11bS,13aR)-6,6,8,11a,13a-pentamethyl-2,3,3a,3b,4,6,11,11a,11b,12,13,13a-dodecahydro-1H-cyclopenta[5,6]naphtho[1,2-g]quinazolin-1-yl]pentanoic acid (pH and temperature not specified in the publication) [He 2012]
IC50 in Homo sapiens: 0.00913 mM for (4R)-4-[(1R,3aS,3bS,10aR,10bS,12aR)-6,6,10a,12a-tetramethyl-2,3,3a,3b,4,6,6a,9a,10,10a,10b,11,12,12a-tetradecahydro-1H-cyclopenta[7,8]phenanthro[3,2-d][1,2]oxazol-1-yl]pentanoic acid (pH and temperature not specified in the publication) [He 2012]; 0.00927 mM for (1R,3aS,3bS,10aR,10bS,12aR)-1-[(2R)-4-carboxybutan-2-yl]-6,6,10a,12a-tetramethyl-1,2,3,3a,3b,4,6,7,10,10a,10b,11,12,12a-tetradecahydrocyclopenta[5,6]naphtho[1,2-f]indazole-9-carboxylic acid (pH and temperature not specified in the publication) [He 2012]; 0.01165 mM for (4R)-4-[(1R,3aS,3bS,11aR,11bS,13aR)-6,6,11a,13a-tetramethyl-2,3,3a,3b,4,6,11,11a,11b,12,13,13a-dodecahydro-1H-cyclopenta[5,6]naphtho[1,2-g]quinazolin-1-yl]pentanoic acid (pH and temperature not specified in the publication) [He 2012]; 0.01274 mM for lithocholic acid (PTP1B, pH and temperature not specified in the publication) [He 2012]; 0.01321 mM for methyl 4,4-dimethyl-3-oxochol-5-en-24-oate (pH and temperature not specified in the publication) [He 2012]; 0.01916 mM for ethyl (4R)-4-[(1R,3aS,3bS,10aR,10bS,12aR)-6,6,10a,12a-tetramethyl-1,2,3,3a,3b,4,6,6a,7,9a,10,10a,10b,11,12,12a-hexadecahydrocyclopenta[5,6]naphtho[1,2-f]indazol-1-yl]pentanoate (pH and temperature not specified in the publication) [He 2012]; 0.02045 mM for lithocholic acid (TCPTP, pH and temperature not specified in the publication) [He 2012]; 0.02822 mM for methyl (4R)-4-[(1R,3aS,3bS,11aR,11bS,13aR)-6,6,11a,13a-tetramethyl-2,3,3a,3b,4,6,11,11a,11b,12,13,13a-dodecahydro-1H-cyclopenta[5,6]naphtho[1,2-g]quinoxalin-1-yl]pentanoate (pH and temperature not specified in the publication) [He 2012]; 0.03944 mM for (4R)-4-[(1R,3aS,3bS,10aR,10bS,12aR)-6,6,10a,12a-tetramethyl-2,3,3a,3b,4,6,10,10a,10b,11,12,12a-dodecahydro-1H-cyclopenta[7,8]phenanthro[2,3-d][1,2,3]thiadiazol-1-yl]pentanoic acid (pH and temperature not specified in the publication) [He 2012]; 0.04 mM for ethyl (4R)-4-[(1R,3aS,3bS,11aR,11bS,13aR)-8-amino-6,6,11a,13a-tetramethyl-2,3,3a,3b,4,6,11,11a,11b,12,13,13a-dodecahydro-1H-cyclopenta[5,6]naphtho[1,2-g]quinazolin-1-yl]pentanoate (IC50 above 0.04 mM, pH and temperature not specified in the publication) [He 2012]; 0.004 mM for ursolic acid (in 50 mM citrate (pH 6.0), 0.1 M NaCl, 1 mM EDTA and 1 mM dithiothreitol, at 37°C) [Wang 2014]; 0.0046 mM for (5Z)-5-[5-bromo-2-methoxy-4-(propan-2-yloxy)benzylidene]-3-(4-methylpent-3-en-1-yl)-1,3-thiazolidine-2,4-dione (in 50 mM citrate (pH 6.0), 0.1 M NaCl, 1 mM EDTA and 1 mM dithiothreitol, at 37°C) [Wang 2014]
IC50 in Homo sapiens: 0.0049 mM for (5Z)-5-(5-bromo-4-butoxy-2-methoxybenzylidene)-1,3-thiazolidine-2,4-dione (in 50 mM citrate (pH 6.0), 0.1 M NaCl, 1 mM EDTA and 1 mM dithiothreitol, at 37°C) [Wang 2014]; 0.0053 mM for (5Z)-5-[5-bromo-2-methoxy-4-[(3-methylbut-2-en-1-yl)oxy]benzylidene]-1,3-thiazolidine-2,4-dione (in 50 mM citrate (pH 6.0), 0.1 M NaCl, 1 mM EDTA and 1 mM dithiothreitol, at 37°C) [Wang 2014]; 0.0064 mM for (5Z)-5-[4-hydroxy-2-methoxy-5-(prop-2-en-1-yl)benzylidene]-3-(propan-2-yl)-1,3-thiazolidine-2,4-dione (in 50 mM citrate (pH 6.0), 0.1 M NaCl, 1 mM EDTA and 1 mM dithiothreitol, at 37°C) [Wang 2014]; 0.0066 mM for (5Z)-3-benzyl-5-(5-bromo-4-butoxy-2-methoxybenzylidene)-1,3-thiazolidine-2,4-dione (in 50 mM citrate (pH 6.0), 0.1 M NaCl, 1 mM EDTA and 1 mM dithiothreitol, at 37°C) [Wang 2014]; 0.0072 mM for (5Z)-3-benzyl-5-[4-hydroxy-2-methoxy-5-(prop-2-en-1-yl)benzylidene]-1,3-thiazolidine-2,4-dione (in 50 mM citrate (pH 6.0), 0.1 M NaCl, 1 mM EDTA and 1 mM dithiothreitol, at 37°C) [Wang 2014]; 0.0076 mM for (5Z)-5-[4-(benzyloxy)-5-bromo-2-methoxybenzylidene]-1,3-thiazolidine-2,4-dione (in 50 mM citrate (pH 6.0), 0.1 M NaCl, 1 mM EDTA and 1 mM dithiothreitol, at 37°C) [Wang 2014]; 0.0079 mM for (5Z)-5-[5-bromo-2-methoxy-4-(prop-2-en-1-yloxy)benzylidene]-3-butyl-1,3-thiazolidine-2,4-dione (in 50 mM citrate (pH 6.0), 0.1 M NaCl, 1 mM EDTA and 1 mM dithiothreitol, at 37°C) [Wang 2014]; 0.0081 mM for (5Z)-5-[5-bromo-2-methoxy-4-(prop-2-en-1-yloxy)benzylidene]-1,3-thiazolidine-2,4-dione (in 50 mM citrate (pH 6.0), 0.1 M NaCl, 1 mM EDTA and 1 mM dithiothreitol, at 37°C) [Wang 2014]; 0.0081 mM for (5Z)-5-[4-(benzyloxy)-5-bromo-2-methoxybenzylidene]-3-methyl-1,3-thiazolidine-2,4-dione (in 50 mM citrate (pH 6.0), 0.1 M NaCl, 1 mM EDTA and 1 mM dithiothreitol, at 37°C) [Wang 2014]; 0.0082 mM for (5Z)-5-(5-bromo-2,4-dimethoxybenzylidene)-3-(4-methylpent-3-en-1-yl)-1,3-thiazolidine-2,4-dione (in 50 mM citrate (pH 6.0), 0.1 M NaCl, 1 mM EDTA and 1 mM dithiothreitol, at 37°C) [Wang 2014]; 0.0096 mM for (5Z)-3-butyl-5-[4-hydroxy-2-methoxy-5-(prop-2-en-1-yl)benzylidene]-1,3-thiazolidine-2,4-dione (in 50 mM citrate (pH 6.0), 0.1 M NaCl, 1 mM EDTA and 1 mM dithiothreitol, at 37°C) [Wang 2014]; 0.0097 mM for (5Z)-5-[5-bromo-2-methoxy-4-(propan-2-yloxy)benzylidene]-3-butyl-1,3-thiazolidine-2,4-dione (in 50 mM citrate (pH 6.0), 0.1 M NaCl, 1 mM EDTA and 1 mM dithiothreitol, at 37°C) [Wang 2014]; 0.01 mM for (5Z)-5-[5-bromo-2-methoxy-4-[(4-methylpent-3-en-1-yl)oxy]benzylidene]-3-(4-methylpent-3-en-1-yl)-1,3-thiazolidine-2,4-dione (in 50 mM citrate (pH 6.0), 0.1 M NaCl, 1 mM EDTA and 1 mM dithiothreitol, at 37°C) [Wang 2014]
IC50 in Homo sapiens: 0.0103 mM for (5Z)-5-[4-(benzyloxy)-5-bromo-2-methoxybenzylidene]-3-(4-methylpent-3-en-1-yl)-1,3-thiazolidine-2,4-dione (in 50 mM citrate (pH 6.0), 0.1 M NaCl, 1 mM EDTA and 1 mM dithiothreitol, at 37°C) [Wang 2014]; 0.0113 mM for (5Z)-5-(5-bromo-4-hydroxy-2-methoxybenzylidene)-1,3-thiazolidine-2,4-dione (in 50 mM citrate (pH 6.0), 0.1 M NaCl, 1 mM EDTA and 1 mM dithiothreitol, at 37°C) [Wang 2014]; 0.012 mM for (5Z)-5-[4-hydroxy-2-methoxy-5-(prop-2-en-1-yl)benzylidene]-3-(3-methylbut-2-en-1-yl)-1,3-thiazolidine-2,4-dione (in 50 mM citrate (pH 6.0), 0.1 M NaCl, 1 mM EDTA and 1 mM dithiothreitol, at 37°C) [Wang 2014]; 0.0121 mM for (5Z)-5-(5-bromo-2,4-dimethoxybenzylidene)-3-butyl-1,3-thiazolidine-2,4-dione (in 50 mM citrate (pH 6.0), 0.1 M NaCl, 1 mM EDTA and 1 mM dithiothreitol, at 37°C) [Wang 2014]; 0.0122 mM for (5Z)-5-[2-methoxy-5-(prop-2-en-1-yl)-4-(tetrahydro-2H-pyran-2-yloxy)benzylidene]-1,3-thiazolidine-2,4-dione (in 50 mM citrate (pH 6.0), 0.1 M NaCl, 1 mM EDTA and 1 mM dithiothreitol, at 37°C) [Wang 2014]; 0.0123 mM for (5Z)-5-(5-bromo-4-butoxy-2-methoxybenzylidene)-3-(4-methylpent-3-en-1-yl)-1,3-thiazolidine-2,4-dione (in 50 mM citrate (pH 6.0), 0.1 M NaCl, 1 mM EDTA and 1 mM dithiothreitol, at 37°C) [Wang 2014]; 0.0142 mM for (5Z)-5-(5-bromo-2,4-dimethoxybenzylidene)-1,3-thiazolidine-2,4-dione (in 50 mM citrate (pH 6.0), 0.1 M NaCl, 1 mM EDTA and 1 mM dithiothreitol, at 37°C) [Wang 2014]; 0.017 mM for (5Z)-5-[5-bromo-2-methoxy-4-(prop-2-en-1-yloxy)benzylidene]-3-(4-methylpent-3-en-1-yl)-1,3-thiazolidine-2,4-dione (in 50 mM citrate (pH 6.0), 0.1 M NaCl, 1 mM EDTA and 1 mM dithiothreitol, at 37°C) [Wang 2014]; 0.0206 mM for (5Z)-3-butyl-5-[2-methoxy-5-(prop-2-en-1-yl)-4-(tetrahydro-2H-pyran-2-yloxy)benzylidene]-1,3-thiazolidine-2,4-dione (in 50 mM citrate (pH 6.0), 0.1 M NaCl, 1 mM EDTA and 1 mM dithiothreitol, at 37°C) [Wang 2014]; 0.0223 mM for (5Z)-5-(5-bromo-2,4-dimethoxybenzylidene)-3-methyl-1,3-thiazolidine-2,4-dione (in 50 mM citrate (pH 6.0), 0.1 M NaCl, 1 mM EDTA and 1 mM dithiothreitol, at 37°C) [Wang 2014]; 0.0227 mM for (5Z)-5-[2-methoxy-5-(prop-2-en-1-yl)-4-(tetrahydro-2H-pyran-2-yloxy)benzylidene]-3-(3-methylbut-2-en-1-yl)-1,3-thiazolidine-2,4-dione (in 50 mM citrate (pH 6.0), 0.1 M NaCl, 1 mM EDTA and 1 mM dithiothreitol, at 37°C) [Wang 2014]; 0.0293 mM for (5Z)-5-[4-hydroxy-2-methoxy-5-(prop-2-en-1-yl)benzylidene]-1,3-thiazolidine-2,4-dione (in 50 mM citrate (pH 6.0), 0.1 M NaCl, 1 mM EDTA and 1 mM dithiothreitol, at 37°C) [Wang 2014]
IC50 in Homo sapiens: 0.0298 mM for (5Z)-5-(4-hydroxy-2-methoxybenzylidene)-1,3-thiazolidine-2,4-dione (in 50 mM citrate (pH 6.0), 0.1 M NaCl, 1 mM EDTA and 1 mM dithiothreitol, at 37°C) [Wang 2014]; 0.03 mM for (5Z)-5-(5-bromo-4-butoxy-2-methoxybenzylidene)-3-butyl-1,3-thiazolidine-2,4-dione (IC50 above 0.03 mM, in 50 mM citrate (pH 6.0), 0.1 M NaCl, 1 mM EDTA and 1 mM dithiothreitol, at 37°C) [Wang 2014]; 0.03 mM for (5Z)-5-[2-methoxy-5-(prop-2-en-1-yl)-4-(tetrahydro-2H-pyran-2-yloxy)benzylidene]-3-methyl-1,3-thiazolidine-2,4-dione (IC50 above 0.03 mM, in 50 mM citrate (pH 6.0), 0.1 M NaCl, 1 mM EDTA and 1 mM dithiothreitol, at 37°C) [Wang 2014]; 0.03 mM for (5Z)-5-[2-methoxy-5-(prop-2-en-1-yl)-4-(tetrahydro-2H-pyran-2-yloxy)benzylidene]-3-(propan-2-yl)-1,3-thiazolidine-2,4-dione (IC50 above 0.03 mM, in 50 mM citrate (pH 6.0), 0.1 M NaCl, 1 mM EDTA and 1 mM dithiothreitol, at 37°C) [Wang 2014]; 0.03 mM for (5Z)-5-[2-methoxy-5-(prop-2-en-1-yl)-4-(tetrahydro-2H-pyran-2-yloxy)benzylidene]-3-(prop-2-en-1-yl)-1,3-thiazolidine-2,4-dione (IC50 above 0.03 mM, in 50 mM citrate (pH 6.0), 0.1 M NaCl, 1 mM EDTA and 1 mM dithiothreitol, at 37°C) [Wang 2014]; 0.03 mM for (5Z)-3-benzyl-5-[2-methoxy-5-(prop-2-en-1-yl)-4-(tetrahydro-2H-pyran-2-yloxy)benzylidene]-1,3-thiazolidine-2,4-dione (IC50 above 0.03 mM, in 50 mM citrate (pH 6.0), 0.1 M NaCl, 1 mM EDTA and 1 mM dithiothreitol, at 37°C) [Wang 2014]; 0.03 mM for (5Z)-5-[4-hydroxy-2-methoxy-5-(prop-2-en-1-yl)benzylidene]-3-methyl-1,3-thiazolidine-2,4-dione (IC50 above 0.03 mM, in 50 mM citrate (pH 6.0), 0.1 M NaCl, 1 mM EDTA and 1 mM dithiothreitol, at 37°C) [Wang 2014]; 0.03 mM for (5Z)-5-[4-hydroxy-2-methoxy-5-(prop-2-en-1-yl)benzylidene]-3-(prop-2-en-1-yl)-1,3-thiazolidine-2,4-dione (IC50 above 0.03 mM, in 50 mM citrate (pH 6.0), 0.1 M NaCl, 1 mM EDTA and 1 mM dithiothreitol, at 37°C) [Wang 2014]; 0.0028 mM for 1,1'-(piperazine-1,4-diyl)bis(4-(3-(dibenzylamino)phenyl)butane-1,2,4-trione) (in 50 mM MOPS, pH 6.5, at 30°C) [Zhi 2014]; 0.02 mM for 4-(3-(dibenzylamino)phenyl)-2,4-dioxobutanoic acid (in 50 mM MOPS, pH 6.5, at 30°C) [Zhi 2014]; 0.00374 mM for ursolic acid (in 50 mM citrate (pH 6.0), 1 mM dithiothreitol, 1 mM EDTA, and 0.1 M NaCl, at 37°C) [Uddin 2014]; 0.00377 mM for (4aR,6aS,6bR,8aR,10S,12aR,12bR,14bS)-4a,10-dihydroxy-2,2,6a,6b,9,9,12a-heptamethyl-2,3,4,4a,6,6a,6b,7,8,8a,9,10,11,12,12a,12b,13,14b-octadecahydropicen-5(1H)-one (in 50 mM citrate (pH 6.0), 1 mM dithiothreitol, 1 mM EDTA, and 0.1 M NaCl, at 37°C) [Uddin 2014]
IC50 in Homo sapiens: 0.00394 mM for 3beta,16a,17-trihydroxy-olean-12-ene (in 50 mM citrate (pH 6.0), 1 mM dithiothreitol, 1 mM EDTA, and 0.1 M NaCl, at 37°C) [Uddin 2014]; 0.00466 mM for (6aS,6bR,8aR,10S,12aS,12bR)-10-hydroxy-2,2,6a,6b,9,9,12a-heptamethyl-2,3,4,4a,6,6a,6b,7,8,8a,9,10,11,12,12a,12b-hexadecahydropicen-5(1H)-one (in 50 mM citrate (pH 6.0), 1 mM dithiothreitol, 1 mM EDTA, and 0.1 M NaCl, at 37°C) [Uddin 2014]; 0.00479 mM for (3beta)-3-(acetyloxy)olean-12-en-28-oic acid (in 50 mM citrate (pH 6.0), 1 mM dithiothreitol, 1 mM EDTA, and 0.1 M NaCl, at 37°C) [Uddin 2014]; 0.00534 mM for (3beta)-3-hydroxyolean-12-en-28-oic acid (in 50 mM citrate (pH 6.0), 1 mM dithiothreitol, 1 mM EDTA, and 0.1 M NaCl, at 37°C) [Uddin 2014]; 0.0064 mM for (3beta)-3-hydroxyoleana-11,13(18)-dien-28-oic acid (in 50 mM citrate (pH 6.0), 1 mM dithiothreitol, 1 mM EDTA, and 0.1 M NaCl, at 37°C) [Uddin 2014]; 0.01623 mM for 3,16-dioxo-olean-12(13),17(18)-diene (in 50 mM citrate (pH 6.0), 1 mM dithiothreitol, 1 mM EDTA, and 0.1 M NaCl, at 37°C) [Uddin 2014]; 0.03 mM for (4aR,6aR,6bS,8aR,12aS,14aR,14bR)-8a-hydroxy-4,4,6a,6b,11,11,14b-heptamethyl-1,4a,5,6,6a,6b,7,8a,9,10,11,12,12a,14,14a,14b-hexadecahydropicene-3,8(2H,4H)-dione (in 50 mM citrate (pH 6.0), 1 mM dithiothreitol, 1 mM EDTA, and 0.1 M NaCl, at 37°C) [Uddin 2014]; 0.008 mM for 3-(3,5-dibromo-4-hydroxybenzoyl)-2-ethyl-N-[4-(1,3-thiazol-2-ylsulfamoyl)phenyl]-1-benzofuran-6-sulfonamide (pH and temperature not specified in the publication) [Li 2014]; 0.0016 mM for 7-(2-(1H-1,2,4-triazol-1-yl)ethoxy)-2-phenyl-4H-chromen-4-one (pH 7.2, 37°C) [Zhang 2018]; 0.003 mM for 7-(2-((1H-imidazol-2-yl)thio)ethoxy)-2-phenyl-4H-chromen-4-one (pH 7.2, 37°C) [Zhang 2018]; 0.0036 mM for 7-(4-(1H-1,2,4-triazol-1-yl)butoxy)-2-phenyl-4H-chromen-4-one (pH 7.2, 37°C) [Zhang 2018]; 0.0039 mM for 7-(4-((1H-imidazol-2-yl)thio)butoxy)-2-phenyl-4H-chromen-4-one (pH 7.2, 37°C) [Zhang 2018]; 0.004 mM for 7-(2-(2-methyl-5-nitro-1H-imidazol-1-yl)ethoxy)-2-phenyl-4H-chromen-4-one (pH 7.2, 37°C) [Zhang 2018]; 0.005 mM for 7-(2-(4-nitro-1H-imidazol-1-yl)ethoxy)-2-phenyl-4H-chromen-4-one (pH 7.2, 37°C) [Zhang 2018]; 0.0069 mM for 7-(4-(2-methyl-5-nitro-1H-imidazol-1-yl)butoxy)-2-phenyl-4H-chromen-4-one (pH 7.2, 37°C) [Zhang 2018]; 0.007 mM for 7-(3-(4-nitro-1H-imidazol-1-yl)propoxy)-2-phenyl-4H-chromen-4-one (pH 7.2, 37°C) [Zhang 2018]; 0.0079 mM for 7-(2-(5-methyl-1H-tetrazol-1-yl)ethoxy)-2-phenyl-4H-chromen-4-one (pH 7.2, 37°C) [Zhang 2018]; 0.0151 mM for 7-(4-(5-methyl-1H-tetrazol-1-yl)butoxy)-2-phenyl-4H-chromen-4-one (pH 7.2, 37°C) [Zhang 2018]
IC50 in Homo sapiens: 0.0083 mM for 3-[2,5-dimethyl-3-[(3-oxo-2,3-dihydro[1,3]thiazolo[3,2-a]benzimidazol-2-yl)methyl]-1H-pyrrol-1-yl]benzoic acid (pH 7.0, 25°C) [Ge 2016]; 0.0158 mM for [2-bromo-4-[(E)-(7,8-dimethyl-3-oxo[1,3]thiazolo[3,2-a]benzimidazol-2(3H)-ylidene)methyl]-6-ethoxyphenoxy]acetic acid (pH 7.0, 25°C) [Ge 2016]; 0.0329 mM for 3-[3-(2,4-dichlorophenyl)propanoyl]-2-hydroxycyclohepta-2,4,6-trien-1-one (pH 7.0, 25°C) [Ge 2016]; 0.0632 mM for (2Z)-2-([5-[4-(1H-tetrazol-1-yl)phenyl]furan-2-yl]methylidene)[1,3]thiazolo[3,2-a]benzimidazol-3(2H)-one (pH 7.0, 25°C) [Ge 2016]; 0.2732 mM for 4-(5-bromo-1,3-dioxo-1,3-dihydro-2H-isoindol-2-yl)-2-hydroxybenzoic acid (pH 7.0, 25°C) [Ge 2016]; 0.3 mM for (2Z)-2-[[5-(2-methyl-5-nitrophenyl)furan-2-yl]methylidene][1,3]thiazolo[3,2-a]benzimidazol-3(2H)-one (above, pH 7.0, 25°C) [Ge 2016]; 0.3 mM for 3-([2-chloro-6-methoxy-4-[(E)-(3-oxo[1,3]thiazolo[3,2-a]benzimidazol-2(3H)-ylidene)methyl]phenoxy]methyl)benzoic acid (above, pH 7.0, 25°C) [Ge 2016]; 0.3 mM for 3-[(E)-(3-oxo[1,3]thiazolo[3,2-a]benzimidazol-2(3H)-ylidene)methyl]benzoic acid (above, pH 7.0, 25°C) [Ge 2016]; 0.3 mM for 4-[2-[(5-chloro-1,3-benzoxazol-2-yl)sulfanyl]acetamido]benzoic acid (above, pH 7.0, 25°C) [Ge 2016]; 0.3 mM for 6-oxo-6H-cyclohepta[b]furan-5,7-dicarboxylic acid (above, pH 7.0, 25°C) [Ge 2016]; 0.3 mM for [[1-(4-chlorophenyl)-2-methyl-1H-indol-5-yl]oxy]acetic acid (above, pH 7.0, 25°C) [Ge 2016]; 0.0011 mM for rilobolide-6-O-methacrylate (pH 6.0, 37°C) [Abdjul 2018]; 0.0077 mM for 3alpha-cinnamoyloxypterokaurene L3 (pH 6.0, 37°C) [Abdjul 2018]; 0.0083 mM for (3alpha,5beta,8alpha,9beta,10alpha,13alpha)-3-[[(2E)-4-phenylbut-2-enoyl]oxy]kaur-16-en-18-oic acid (pH 6.0, 37°C) [Abdjul 2018]; 0.012 mM for ent-3beta-angeloyloxykaur-16-en-19-oic acid (pH 6.0, 37°C) [Abdjul 2018]; 0.012 mM for ent-3beta-tigloyloxykaur-16-en-19-oic acid (pH 6.0, 37°C) [Abdjul 2018]; 0.013 mM for 15-hydroxykaur-9(11),16-dien-19-oic acid (pH 6.0, 37°C) [Abdjul 2018]; 0.022 mM for tetrachyrin (pH 6.0, 37°C) [Abdjul 2018]; 0.028 mM for (5beta,8alpha,9beta,10alpha,13alpha)-kaur-16-en-18-oic acid (pH 6.0, 37°C) [Abdjul 2018]; 0.0011 mM for 4-[[(2E,5Z)-4-oxo-5-[(4-phenoxyphenyl)methylidene]-2-(phenylimino)-1,3-thiazolidin-3-yl]methyl]benzoic acid (pH 7.0, 37°C) [Ottana 2017]; 0.0011 mM for 4-[[(2E,5Z)-5-[[4-(benzyloxy)phenyl]methylidene]-4-oxo-2-(phenylimino)-1,3-thiazolidin-3-yl]methyl]benzoic acid (pH 7.0, 37°C) [Ottana 2017]; 0.0011 mM for 4-[[(5Z)-5-[[3-(benzyloxy)phenyl]methylidene]-2,4-dioxo-1,3-thiazolidin-3-yl]methyl]benzoic acid (pH 7.0, 37°C) [Ottana 2017]
IC50 in Homo sapiens: 0.0014 mM for 4-([(2E,5Z)-5-[[4-(benzyloxy)phenyl]methylidene]-2-[(4-tert-butylphenyl)imino]-4-oxo-1,3-thiazolidin-3-yl]methyl)benzoic acid (pH 7.0, 37°C) [Ottana 2017]; 0.0015 mM for 4-([(5Z)-2-(4-fluorophenylimino)-4-oxo-5-([4-(2-phenylethoxy)phenyl]methylidene)thiazolidin-3-yl]methyl)benzoic acid (pH 7.0, 37°C) [Ottana 2017]; 0.0015 mM for 4-[[(2E,5Z)-4-oxo-5-[[4-(2-phenylethoxy)phenyl]methylidene]-2-(phenylimino)-1,3-thiazolidin-3-yl]methyl]benzoic acid (pH 7.0, 37°C) [Ottana 2017]; 0.0016 mM for 4-[[(5Z)-5-[[4-(benzyloxy)phenyl]methylidene]-2,4-dioxo-1,3-thiazolidin-3-yl]methyl]benzoic acid (pH 7.0, 37°C) [Ottana 2017]; 0.0019 mM for 4-(((5Z)-2-(4-fluorophenylimino)-4-oxo-5-[(4-phenylmethoxyphenyl)methylidene]thiazolidin-3-yl)methyl)benzoic acid (pH 7.0, 37°C) [Ottana 2017]; 0.0019 mM for 4-([(5Z)-4-oxo-5-[[3-(2-phenylethoxy)phenyl]methylidene)-2-thioxothiazolidin-3-yl]methyl]benzoic acid (pH 7.0, 37°C) [Ottana 2017]; 0.0019 mM for 4-[[(2E,5Z)-4-oxo-5-[(3-phenoxyphenyl)methylidene]-2-(phenylimino)-1,3-thiazolidin-3-yl]methyl]benzoic acid (pH 7.0, 37°C) [Ottana 2017]; 0.0022 mM for 4-([(2E,5Z)-2-[(4-tert-butylphenyl)imino]-4-oxo-5-[(4-phenoxyphenyl)methylidene]-1,3-thiazolidin-3-yl]methyl)benzoic acid (pH 7.0, 37°C) [Ottana 2017]; 0.0025 mM for 4-([(2E,5Z)-2-[(4-methoxyphenyl)imino]-4-oxo-5-[(4-phenoxyphenyl)methylidene]-1,3-thiazolidin-3-yl]methyl)benzoic acid (pH 7.0, 37°C) [Ottana 2017]; 0.0026 mM for 4-[[(5Z)-2,4-dioxo-5-[[4-(2-phenylethoxy)phenyl]methylidene]-1,3-thiazolidin-3-yl]methyl]benzoic acid (pH 7.0, 37°C) [Ottana 2017]; 0.0028 mM for 4-([(5Z)-2,4-dioxo-5-[(4-phenoxyphenyl)methylidene]-1,3-thiazolidin-3-yl]methyl)benzoic acid (pH 7.0, 37°C) [Ottana 2017]; 0.003 mM for 4-([(2E,5Z)-5-[[4-(benzyloxy)phenyl]methylidene]-2-[(4-methoxyphenyl)imino]-4-oxo-1,3-thiazolidin-3-yl]methyl)benzoic acid (pH 7.0, 37°C) [Ottana 2017]; 0.0035 mM for 4-([(5Z)-4-oxo-5-[[4-(2-phenylethoxy)phenyl]methylidene)-2-thioxothiazolidin-3-yl]methyl]benzoic acid (pH 7.0, 37°C) [Ottana 2017]; 0.0038 mM for 4-[[(2E,5Z)-5-[[3-(benzyloxy)phenyl]methylidene]-4-oxo-2-(phenylimino)-1,3-thiazolidin-3-yl]methyl]benzoic acid (pH 7.0, 37°C) [Ottana 2017]; 0.0042 mM for 4-(((5Z)-2-(4-fluorophenylimino)-4-oxo-5-[(3-phenylmethoxyphenyl)methylidene]thiazolidin-3-yl)methyl)benzoic acid (pH 7.0, 37°C) [Ottana 2017]; 0.0046 mM for 4-[[(2E,5Z)-4-oxo-5-[[3-(2-phenylethoxy)phenyl]methylidene]-2-(phenylimino)-1,3-thiazolidin-3-yl]methyl]benzoic acid (pH 7.0, 37°C) [Ottana 2017]
IC50 in Homo sapiens: 0.005 mM for 4-(((5Z)-4-oxo-5-[(4-phenylmethoxyphenyl)methylidene]-2-thioxothiazolidin-3-yl)methyl)benzoic acid (pH 7.0, 37°C) [Ottana 2017]; 0.0051 mM for 4-(((5Z)-2-(4-fluorophenylimino)-4-oxo-5-[(4-phenoxyphenyl)methylidene]thiazolidin-3-yl) methyl)benzoic acid (pH 7.0, 37°C) [Ottana 2017]; 0.0051 mM for 4-([(2E,5Z)-5-[[3-(benzyloxy)phenyl]methylidene]-2-[(4-methoxyphenyl)imino]-4-oxo-1,3-thiazolidin-3-yl]methyl)benzoic acid (pH 7.0, 37°C) [Ottana 2017]; 0.0056 mM for 4-([(2E,5Z)-5-[[3-(benzyloxy)phenyl]methylidene]-2-[(4-tert-butylphenyl)imino]-4-oxo-1,3-thiazolidin-3-yl]methyl)benzoic acid (pH 7.0, 37°C) [Ottana 2017]; 0.0057 mM for 4-(((5Z)-4-oxo-5-[(3-phenylmethoxyphenyl)methylidene]-2-thioxothiazolidin-3-yl)methyl)benzoic acid (pH 7.0, 37°C) [Ottana 2017]; 0.0071 mM for 4-(((5Z)-4-oxo-5-[(3-phenoxyphenyl)methylidene]-2-thioxothiazolidin-3-yl)methyl)benzoic acid (pH 7.0, 37°C) [Ottana 2017]; 0.0095 mM for 4-[[(5Z)-2,4-dioxo-5-[[3-(2-phenylethoxy)phenyl]methylidene]-1,3-thiazolidin-3-yl]methyl]benzoic acid (pH 7.0, 37°C) [Ottana 2017]; 0.01 mM for 4-(((5Z)-2-(4-fluorophenylimino)-4-oxo-5-[(3-phenoxyphenyl)methylidene]thiazolidin-3-yl)methyl)benzoic acid (pH 7.0, 37°C) [Ottana 2017]; 0.0104 mM for 4-([(2E,5Z)-2-[(4-tert-butylphenyl)imino]-4-oxo-5-[(3-phenoxyphenyl)methylidene]-1,3-thiazolidin-3-yl]methyl)benzoic acid (pH 7.0, 37°C) [Ottana 2017]; 0.0106 mM for 4-(((5Z)-4-oxo-5-[(4-phenoxyphenyl)methylidene]-2-thioxothiazolidin-3-yl)methyl)benzoic acid (pH 7.0, 37°C) [Ottana 2017]; 0.0109 mM for 4-([(2E,5Z)-2-[(4-methoxyphenyl)imino]-4-oxo-5-[(3-phenoxyphenyl)methylidene]-1,3-thiazolidin-3-yl]methyl)benzoic acid (pH 7.0, 37°C) [Ottana 2017]; 0.0145 mM for 4-([(5Z)-2-(4-fluorophenylimino)-4-oxo-5-([3-(2-phenylethoxy)phenyl]methylidene)thiazolidin-3-yl]methyl)benzoic acid (pH 7.0, 37°C) [Ottana 2017]; 0.018 mM for 4-([(5Z)-2,4-dioxo-5-[(3-phenoxyphenyl)methylidene]-1,3-thiazolidin-3-yl]methyl)benzoic acid (pH 7.0, 37°C) [Ottana 2017]; 0.0075 mM for 5-chloro-N-[6-chloro-5-(2,3-dichlorophenoxy)-1H-benzimidazol-2-yl]-1-methyl-2-(methylthio)-1H-benz-imidazole-6-carboxamide (pH 7.0, 37°C) [Sarabia-Sanchez 2017]; 0.0084 mM for 2-[6-chloro-5-(1-naphthalyloxy)-1H-benzimidazol-2-yl]thio-N-(thiazol-2-yl)acetamide (pH 7.0, 37°C) [Sarabia-Sanchez 2017]; 0.0313 mM for N-[6-chloro-5-(2,3-dichlorophenoxy)-1H-benzimidazol-2-yl]-2,2,2-trifluoroacetamide (pH 7.0, 37°C) [Sarabia-Sanchez 2017]

Enzyme: EC 3.1.3.48: protein-tyrosine-phosphatase.

References:
[Seo 2009b] Seo, C.; Sohn, J.H.; Oh, H.; Kim, B.Y.; Ahn, J.S. Isolation of the protein tyrosine phosphatase 1B inhibitory metabolite from the marine-derived fungus Cosmospora sp. SF-5060 (2009), Bioorg. Med. Chem. Lett., 19, 6095-6097.
[Qiu 2009] Qiu, W.W.; Shen, Q.; Yang, F.; Wang, B.; Zou, H.; Li, J.Y.; Li, J.; Tang, J. Synthesis and biological evaluation of heterocyclic ring-substituted maslinic acid derivatives as novel inhibitors of protein tyrosine phosphatase 1B (2009), Bioorg. Med. Chem. Lett., 19, 6618-6622.
[Forghieri 2009] Forghieri, M.; Laggner, C.; Paoli, P.; Langer, T.; Manao, G.; Camici, G.; Bondioli, L.; Prati, F.; Costantino, L. Synthesis, activity and molecular modeling of a new series of chromones as low molecular weight protein tyrosine phosphatase inhibitors (2009), Bioorg. Med. Chem., 17, 2658-2672.
[Na 2009] Na, M.; Kim, B.Y.; Osada, H.; Ahn, J.S. Inhibition of protein tyrosine phosphatase 1B by lupeol and lupenone isolated from Sorbus commixta (2009), J. Enzyme Inhib. Med. Chem., 24, 1056-1059.
[He 2012] He, H.B.; Gao, L.X.; Deng, Q.F.; Ma, W.P.; Tang, C.L.; Qiu, W.W.; Tang, J.; Li, J.Y.; Li, J.; Yang, F. Synthesis and biological evaluation of 4,4-dimethyl lithocholic acid derivatives as novel inhibitors of protein tyrosine phosphatase 1B (2012), Bioorg. Med. Chem. Lett., 22, 7237-7242.
[Wang 2014] Wang, Z.; Liu, Z.; Lee, W.; Kim, S.N.; Yoon, G.; Cheon, S.H. Design, synthesis and docking study of 5-(substituted benzylidene)thiazolidine-2,4-dione derivatives as inhibitors of protein tyrosine phosphatase 1B (2014), Bioorg. Med. Chem. Lett., 24, 3337-3340.
[Zhi 2014] Zhi, Y.; Gao, L.X.; Jin, Y.; Tang, C.L.; Li, J.Y.; Li, J.; Long, Y.Q. 4-Quinolone-3-carboxylic acids as cell-permeable inhibitors of protein tyrosine phosphatase 1B (2014), Bioorg. Med. Chem., 22, 3670-3683.
[Uddin 2014] Uddin, M.N.; Sharma, G.; Yang, J.L.; Choi, H.S.; Lim, S.I.; Kang, K.W.; Oh, W.K. Oleanane triterpenes as protein tyrosine phosphatase 1B (PTP1B) inhibitors from Camellia japonica (2014), Phytochemistry, 103, 99-106.
[Li 2014] Li, S.; Zhang, J.; Lu, S.; Huang, W.; Geng, L.; Shen, Q.; Zhang, J. The mechanism of allosteric inhibition of protein tyrosine phosphatase 1B (2014), PLoS ONE, 9, e97668.
[Zhang 2018] Zhang, L.; Ge, Y.; Song, H.M.; Wang, Q.M.; Zhou, C.H. Design, synthesis of novel azolyl flavonoids and their protein tyrosine Phosphatase-1B inhibitory activities (2018), Bioorg. Chem., 80, 195-203 .
[Ge 2016] Ge, L.; Li, K.S.; Li, M.M.; Xiao, P.; Hou, X.B.; Chen, X.; Liu, H.D.; Lin, A.; Yu, X.; Ren, G.J.; Fang, H.; Sun, J.P. Identification of a benzo imidazole thiazole derivative as the specific irreversible inhibitor of protein tyrosine phosphatase (2016), Bioorg. Med. Chem. Lett., 26, 4795-4798 .
[Abdjul 2018] Abdjul, D.B.; Yamazaki, H.; Kanno, S.I.; Kirikoshi, R.; Tomizawa, A.; Takahashi, O.; Maarisit, W.; Losung, F.; Rotinsulu, H.; Wewengkang, D.S.; Sumilat, D.A.; Kapojos, M.M.; Namikoshi, M. Absolute structures of wedelolide derivatives and structure-activity relationships of protein tyrosine phosphatase 1B inhibitory ent-kaurene diterpenes from aerial parts of Wedelia spp. collected in Indonesia and Japan (2018), Chem. Pharm. Bull., 66, 682-687 .
[Ottana 2017] Ottana, R.; Paoli, P.; Nass, A.; Lori, G.; Cardile, V.; Adornato, I.; Rotondo, A.; Graziano, A.C.E.; Wolber, G.; Maccari, R. Discovery of 4-[(5-arylidene-4-oxothiazolidin-3-yl)methyl]benzoic acid derivatives active as novel potent allosteric inhibitors of protein tyrosine phosphatase 1B in silico studies and in vitro evaluation as insulinomimetic and anti-inflammatory agents (2017), Eur. J. Med. Chem., 127, 840-858 .
[Sarabia-Sanchez 2017] Sarabia-Sanchez, M.J.; Trejo-Soto, P.J.; Velazquez-Lopez, J.M.; Carvente-Garcia, C.; Castillo, R.; Hernandez-Campos, A.; Avitia-Dominguez, C.; Enriquez-Mendiola, D.; Sierra-Campos, E.; Valdez-Solana, M.; Salas-Pacheco, J.M.; Tellez-Valencia, A. Novel mixed-type inhibitors of protein tyrosine phosphatase 1B. Kinetic and computational studies (2017), Molecules, 22, 2262-2278 .